Reaction: diphosphate + 4-Methylbenzoyl-CoA + AMP = 4-methylbenzoate + ATP + CoA
Not balanced or not checked.
Compounds:
- diphosphate (MNXM11; chebi:33019), HO7P2, charge -3, SMILES [H]OP(=O)([O-])OP(=O)([O-])[O-]
- 4-Methylbenzoyl-CoA (MNXM726985; sabiorkM:28653), C27H38N7O17P3S, charge 0, SMILES CC1=CC=C(C(=O)SN=C(O)CCN=C(O)[C@H](O)C(C)(C)COP(=O)(O)OP(=O)(O)OC[C@H]2O[C@@H](N3C=NC4=C(N)N=CN=C43)[C@H](O)[C@@H]2OP(=O)(O)O)C=C1
- AMP (MNXM728294; chebi:456215), C10H12N5O7P, charge -2, SMILES NC1=NC=NC2=C1N=CN2[C@@H]1O[C@H](COP(=O)([O-])[O-])[C@@H](O)[C@H]1O
- 4-methylbenzoate (MNXM3331; chebi:28856), C8H7O2, charge -1, SMILES CC1=CC=C(C(=O)[O-])C=C1
- ATP (MNXM3; chebi:30616), C10H12N5O13P3, charge -4, SMILES NC1=NC=NC2=C1N=CN2[C@@H]1O[C@H](COP(=O)([O-])OP(=O)([O-])OP(=O)([O-])[O-])[C@@H](O)[C@H]1O
- CoA (MNXM727276; chebi:57287), C21H32N7O16P3S, charge -4, SMILES CC(C)(COP(=O)([O-])OP(=O)([O-])OC[C@H]1O[C@@H](N2C=NC3=C2N=CN=C3N)[C@H](O)[C@@H]1OP(=O)([O-])[O-])[C@@H](O)C(=O)NCCC(=O)NCCS

The same reaction in each source database:
- SABIO-RK: ATP + Coenzyme A + Toluate = Diphosphate + AMP + 4-Methylbenzoyl-CoA

Names: 4-chlorobenzoate--CoA ligase
EC numbers: 6.2.1.33 (4-chlorobenzoate--CoA ligase)
Source identifiers: SABIO-RK 13287
MetaNetX MNXR131915
